Pathway figure: Hypothetical model for the molecular signaling pathways of vasculogenic mimicry in tumors and anti-vasculogenic mimicry (VM) therapy strategies
Paper: Molecular regulation of vasculogenic mimicry in tumors and potential tumor-target therapy. Yue-Zu Fan, et al. World J Gastrointest Surg. 2010 Apr 27;2(4):117-127. PMC2999229, F1
Text mining of the figure suggests these Homo sapiens genes: EPHA2, GAL, BEX2, MMP2, ID2, NODAL

Caption: Hypothetical model for the molecular signaling pathways of vasculogenic mimicry in tumors and anti-vasculogenic mimicry (VM) therapy strategies. (1) The down-regulation of BMP-4 activity can lead to reduce expression of EphA2 and VE-cad; (2) TEL regulate VM by synergizing with signaling pathways downstream of RAS; (3) Celecoxib, COX-2 inhibition, may inhibit vascular channel formation, which is abrogated by addition of PGE2; (4) cAMP inhibits VM by activating Epac/Rap1 which produces Rap1-GTP; (5) Activation of Nodal signaling supports VM and expression of the VE-cad. Inhibition of the Nodal signaling pathway results in a reduction in keratin and VE-cad; (6) Knockdown of Id2 expression can inhibit VE-cad expression and abrogate the formation of tubular networks; (7) Gal-3 silencing can result decrease of VE-cadherin activities due to enhanced recruitment of EGR-1; (8) The decreasing in Gal-1 expression can provoke a marked decrease in BEX2, which impairs vasculogenic mimicry channel formation; (9) Over-expression of Mig-7 increased γ2 chain domain III fragments. Laminin 5 is the only laminin that contains the γ2 chain, which following cleavage into promigratory fragments, the domain III region, causes increased levels of MMP-2, and MT1-MMP cooperate to cleave γ2 chain into fragments that promote tumor cell VM; (10) Hypoxia→VEGF→EphA2→MMPs→VM; (11) VE-cadherin can promote the interaction between FAK and EphA2, phosphorylated EphA2 can form an interaction with FAK, which would lead to phosphorylation and activation of FAK. The signal transduction pathways activated through VE-cad and EphA2 can converge, resulting in activation of PI3K; (12) PI3K regulates MT1-MMP activity, which promotes the conversion of pro-MMP into its active conformation through an interaction with TIMP-2. Both enzymatically active MT1-MMP and MMP-2 may then promote the cleavage of the laminin 5(Ln-5) γ2 chain in pro-migratory γ2, and γ2x fragments, the deposition of these fragments into tumor extracellular milieu may result in VM formation; (13) Blockade of TFPI-2 is able to suppress MMP-2 activation and prevent VM formation. Moreover, TFPI-1 has anticoagulant function of relevance for perfusion of VM; (14) Several drugs express specific anti-VM effects. Genistein inhibits VE-cad expression; COL-3 inhibits VE-cad, MMP-2 and MT1-MMP expression respectively. Doxycycline inhibits MMP-2 expression. Thalidomide inhibits MMP-2 and VEGF expression. In addition, forskolin inhibits VM formation through MAPK and PI3K pathway. VM: Vasculogenic mimicry; COX: Cyclooxygenase; VE-cad: Vascular endothelial-cadherin; MMPs: Matrix metalloproteinase; EphA2: Epithelial cell kinase; FAK: Focal adhesion kinase; VEGF: Endothelial growth factor.
